EC 2.7.4.31: [5-(aminomethyl)furan-3-yl]methyl phosphate kinase (BRENDA)
Reaction: ATP + [5-(aminomethyl)furan-3-yl]methyl phosphate = ADP + [5-(aminomethyl)furan-3-yl]methyl diphosphate
Class: Transferases > Transferring phosphorus-containing groups > Phosphotransferases with a phosphate group as acceptor
Synonyms: MJ0458
BRENDA pathways: methanofuran biosynthesis; purine metabolism
KEGG pathways: Biosynthesis of secondary metabolites; Purine metabolism
MetaCyc pathways: adenosine ribonucleotides de novo biosynthesis; methanofuran biosynthesis

Wang, Y; Xu, H; Jones, MK; White, R.H. Identification of the final two genes functioning in methanofuran biosynthesis in Methanocaldococcus jannaschii (2015), J. Bacteriol., 197, 2850-2858.
Organisms: Methanocaldococcus jannaschii, Methanocaldococcus jannaschii DSM 2661
Protein: mfnE (Q57900) [Methanocaldococcus jannaschii, Methanocaldococcus jannaschii DSM 2661]
Substrates and products: AMP + ATP -> 2 ADP [Methanocaldococcus jannaschii, Methanocaldococcus jannaschii DSM 2661]; AMP + ATP -> 2 ADP (reaction of adenylate kinase, EC 2.7.4.3) [Methanocaldococcus jannaschii, Methanocaldococcus jannaschii DSM 2661]; ATP + [5-(aminomethyl)furan-3-yl]methyl phosphate -> ADP + [5-(aminomethyl)furan-3-yl]methyl diphosphate [Methanocaldococcus jannaschii, Methanocaldococcus jannaschii DSM 2661]
Metals and ions: Mg2+ (MfnE exclusively uses Mg2+ as a cofactor to facilitate phosphoryl group transfer) [Methanocaldococcus jannaschii]
Inhibitors (-): EDTA (10 mM, complete loss of activity) [Methanocaldococcus jannaschii]
Specific activity: 0.072 µmol/min/mg (substrate AMP, pH 7.0, 80°C) [Methanocaldococcus jannaschii]; 0.16 µmol/min/mg (substrate 5-(aminomethyl)-3-furanmethanol-phosphate, pH 7.0, 80°C) [Methanocaldococcus jannaschii]
Function: physiological function (enzyme catalyzes the formation of methanofuran precursor 5-(aminomethyl)-3-furanmethanol-diphosphate (F1-PP) from ATP) [Methanocaldococcus jannaschii]
Subunits: x * 24000, SDS-PAGE [Methanocaldococcus jannaschii]
Molecular weight: 24000 Da (x * 24000, SDS-PAGE) [Methanocaldococcus jannaschii]
pH optimum: 7 [Methanocaldococcus jannaschii]
Cloning: expression in Escherichia coli [Methanocaldococcus jannaschii]
Names used: MJ0458 [Methanocaldococcus jannaschii]